# C1c-C4a:C1b-*:C1a+O1a-C1a+O4a
KEGG reaction class RC00371 (atom-type changes at the reaction centre, the different atoms and the matched atoms)

Substrate-product pairs
* Acetaldehyde / 4-Hydroxy-2-oxopentanoate

Reactions
* Acetaldehyde + Pyruvate <=> 4-Hydroxy-2-oxopentanoate (R00750)

Pathways
* Phenylalanine metabolism (rn00360)
* Benzoate degradation (rn00362)
* Dioxin degradation (rn00621)
* Xylene degradation (rn00622)
* Metabolic pathways (rn01100)
* Microbial metabolism in diverse environments (rn01120)

Orthologs
* 4-hydroxy 2-oxovalerate aldolase [EC:4.1.3.39] (K01666)
* 4-hydroxy-2-oxovalerate/4-hydroxy-2-oxohexanoate aldolase [EC:4.1.3.39 4.1.3.43] (K18365)
